Caption: A pathway model of primary metabolic changes in Lactobacillus plantarum. Red arrows denote increase (p < 0.05) and green arrows denote decrease (p < 0.05)
Paper: A metabolomics and proteomics study of the Lactobacillus plantarum in the grass carp fermentation. Tinghong Ming, et al. BMC Microbiol. 2018;18:216. PMC6299570, Fig. 6
Pathway figure: A pathway model of primary metabolic changes in Lactobacillus plantarum
